Curated chemical-gene interactions, Comparative Toxicogenomics Database
Organism: Homo sapiens

Interactions in context:
- the compound inhibits the reaction [IL1B protein results in increased expression of ICAM1 protein] (PMID 17517105)
- the compound inhibits the reaction [IL1B protein results in increased expression of VCAM1 protein] (PMID 17517105)
- the compound binds to and results in decreased activity of KCNH2 protein (PMID 10376921)

Compound: tecastemizole (MeSH C106448)
